Glycerol degradation via glycerol kinase pathway in Gallus gallus (Chicken)

Class: Polyol metabolism

Sub-pathway: sn-glycerol 3-phosphate from glycerol
Step 1 of 1: Glycerol kinase 5, gene GK5, UniProt Q5ZMJ4, EC 2.7.1.30
  glycerol + ATP => sn-glycerol 3-phosphate + ADP + H(+) [RHEA:21644]
  Location: Cytoplasm
  Function: Skin-specific kinase that plays a key role in glycerol metabolism, catalyzing its phosphorylation to produce sn-glycerol 3-phosphate. Involved in skin-specific regulation of sterol regulatory element-binding protein (SREBP) processing and lipid biosynthesis.
  Evidence for the pathway: by similarity
